Plasma membrane damage–dependent senescence molecular mechanism
Heterogeneity of Cellular Senescence: Subtype‐Specific Mechanisms and the Emerging Role of Plasma Membrane Damage. Enaam Alghamdi, et al. Cancer Sci. 2025 Dec;116(12). PMC12666473, F3

Plasma membrane damage–dependent senescence molecular mechanism. Diverse types of cellular stress can trigger PMD, repaired by the ESCRT‐III complex machinery, which initiates cellular senescence through both Ca2+‐dependent and Ca2+‐independent pathways. Upon PMD, an influx of extracellular Ca2+ activates the p53/p21 axis, leading to senescence, a mechanism that is distinct from the classical DDR pathway. Ca2+‐independent outcome contributes to PMD‐Sen through the upregulation of p16. PMD‐Sen has significant implications in physiological and pathological processes

Automatic matches of the figure's words to Homo sapiens gene names (unchecked): PLP1, CHMP4B, TP53, TP63, TP73, CDKN2A, H3P10, CDKN1A, TCEAL1, NSG1, H3P16
